2-(4-((dimethylamino)carbonyl)-3-fluorophenyl)-alpha,alpha-dimethyl-N-1,3,4-thiadiazol-2-yl-5H-(1)benzopyrano(2,3-b)pyridin-5-acetamide
organism not stated, Comparative Toxicogenomics Database, MeSH C568959

2-(4-((dimethylamino)carbonyl)-3-fluorophenyl)-alpha,alpha-dimethyl-N-1,3,4-thiadiazol-2-yl-5H-(1)benzopyrano(2,3-b)pyridin-5-acetamide binds to protein:
- NR3C1 (PMID 21899328)
